A KEGG ortholog group

Pathways:
Photosynthesis (map00195)
Metabolic pathways (map01100)

Functional classification:
KEGG Orthology (KO) > Brite Hierarchies > Protein families: metabolism > Photosynthesis proteins
Photosynthesis proteins > Photosystem and electron transport system > Photosystem I (P700 chlorophyll a) [OT] > Other common subunits

The ortholog described above: photosystem I subunit IX
KEGG ortholog K02697
Symbol: psaJ

Genes in model organisms:
Arabidopsis thaliana (thale cress): psaJ
Oryza sativa japonica (Japanese rice): OrsajCp048
Synechocystis sp. PCC 6803: psaJ
